Protein: Skor1 (SKI family transcriptional corepressor 1)
Species: Mus musculus
Database: PhosphoSitePlus regulatory sites
UniProt: Q8BX46

Modified sites with a known effect (1):
- Y234 phosphorylation: HRTPDAKyTQPDAAN | function: molecular association, regulation | process: carcinogenesis, induced; cell motility, induced; cell growth, induced; transcription, induced; cytoskeletal reorganization; signaling pathway regulation | protein binding: SMAD3 (disrupted) | note: induces Smad2/3 signaling | PMID 36620935
